Candidate Homo sapiens genes, from OCR of the figure and alias matching: ACAT1, ACAT2, HMGCS1, CYP17A1, FDPS, FDFT1, HSD3B1

Caption: Retinol-regulated genes for the pathway of (A) cholesterol synthesis, (B) progesterone, testosterone, and estradiol production, and (C) phosphatidylcholine synthesis.
Paper: Temporal Profiling of Rat Transcriptomes in Retinol-Replenished Vitamin A-Deficient Testis. Timothy J. Doyle, et al. Syst Biol Reprod Med. ;55(4):145-163. PMC2772137, Figure 4
Pathway figure: Temporal Profiling of Rat Transcriptomes in Retinol-Replenished Vitamin A-Deficient Testis
